Complex: AGTR1-AGTR2 complex
Species: Homo sapiens
Database: CORUM
Description: The vasopressor angiotensin II activates AT(1) and AT(2) receptors. Most of the known in vivo effects of angiotensin II are mediated by AT(1) receptors. The AT(2) receptor binds directly to the AT(1) receptor and thereby antagonizes the function of the AT(1) receptor. The AT(1)-specific antagonism of the AT(2) receptor was independent of AT(2) receptor activation and signaling, and it was effective on different cells and on human myometrial biopsies with AT(1)/AT(2) receptor expression (PMID: 11507095).
Synonyms: AT1R-AT2R complex
Functions: G protein-coupled receptor signaling pathway; angiotensin-activated signaling pathway; negative regulation of angiotensin-activated signaling pathway
Cell line: myometrium
Purification: chromatography technology
Reference: PMID 11507095

Subunits (2):
- AGTR1 (angiotensin II receptor type 1): Type-1 angiotensin II receptor
- AGTR2 (angiotensin II receptor type 2): Type-2 angiotensin II receptor
